A KEGG ortholog group

Functional classification
- KEGG Orthology (KO) > Brite Hierarchies > Protein families: genetic information processing > Transcription factors
- Transcription factors > Prokaryotic type > Helix-turn-helix > CRP/FNR family

This ortholog is CRP/FNR family transcriptional regulator, arginine deiminase pathway regulator.
KEGG ortholog K21828
Symbol: arcR

Cross-references
- COG: COG0664

References
- Makhlin J et al. Staphylococcus aureus ArcR controls expression of the arginine deiminase operon. J Bacteriol 189:5976-86 (2007) PMID:17557828
